Reaction: beta-D-glucose 6-phosphate + 4-nitrophenol = 4-Nitrophenyl beta-D-glucopyranoside 6-phosphate + H2O
Not balanced or not checked.
Compounds:
- beta-D-glucose 6-phosphate (MNXM1105856; chebi:58247), C6H11O9P, charge -2, SMILES O=P([O-])([O-])OC[C@H]1O[C@@H](O)[C@H](O)[C@@H](O)[C@@H]1O
- 4-nitrophenol (MNXM526; chebi:57917), C6H4NO3, charge -1, SMILES O=[N+]([O-])C1=CC=C([O-])C=C1
- 4-Nitrophenyl beta-D-glucopyranoside 6-phosphate (MNXM164314; sabiorkM:20807)
- H2O (WATER; mnx:WATER), H2O, charge 0, SMILES [H]O[H]

The same reaction in each source database:
- SABIO-RK: H2O + 4-Nitrophenyl beta-D-glucopyranoside 6-phosphate = beta-D-Glucose 6-phosphate + p-Nitrophenol

Names: maltose-6'-phosphate glucosidase
EC numbers: 3.2.1.122 (maltose-6'-phosphate glucosidase)
Source identifiers: SABIO-RK 12449
MetaNetX MNXR131338
